Deacylation: reactions of human microbiome metabolites

Source: MiMeDB, the Microbial Metabolites Database

Reactions (main precursor => main product):
CL(10:0/12:0/14:1(9Z)/26:1(11Z)) => 2-MLCL(10:0/0:0/14:1(9Z)/26:1(11Z)); enzyme: Cardiolipin-specific deacylase 1, mitochondrial; found in 2 microbes, among them Saccharomyces cerevisiae, Schizosaccharomyces pombe; source RHEA
CL(10:0/12:0/14:1(9Z)/28:0) => 2-MLCL(10:0/0:0/14:1(9Z)/28:0); enzyme: Cardiolipin-specific deacylase 1, mitochondrial; found in 2 microbes, among them Saccharomyces cerevisiae, Schizosaccharomyces pombe; source RHEA
CL(10:0/12:0/14:1(9Z)/28:1(11Z)) => 2-MLCL(10:0/0:0/14:1(9Z)/28:1(11Z)); enzyme: Cardiolipin-specific deacylase 1, mitochondrial; found in 2 microbes, among them Saccharomyces cerevisiae, Schizosaccharomyces pombe; source RHEA
CL(10:0/12:0/14:1(9Z)/30:0) => 2-MLCL(10:0/0:0/14:1(9Z)/30:0); enzyme: Cardiolipin-specific deacylase 1, mitochondrial; found in 2 microbes, among them Saccharomyces cerevisiae, Schizosaccharomyces pombe; source RHEA
CL(10:0/12:0/15:0/23:1(11Z)) => 2-MLCL(15:0/23:1(11Z)/10:0/0:0); enzyme: Cardiolipin-specific deacylase 1, mitochondrial; found in 2 microbes, among them Saccharomyces cerevisiae, Schizosaccharomyces pombe; source RHEA
CL(10:0/12:0/15:0/23:1(9Z)) => 2-MLCL(15:0/23:1(9Z)/10:0/0:0); enzyme: Cardiolipin-specific deacylase 1, mitochondrial; found in 2 microbes, among them Saccharomyces cerevisiae, Schizosaccharomyces pombe; source RHEA
CL(10:0/12:0/15:0/25:0) => 2-MLCL(10:0/0:0/15:0/25:0); enzyme: Cardiolipin-specific deacylase 1, mitochondrial; found in 2 microbes, among them Saccharomyces cerevisiae, Schizosaccharomyces pombe; source RHEA
CL(10:0/12:0/15:0/25:1(11Z)) => 2-MLCL(10:0/0:0/15:0/25:1(11Z)); enzyme: Cardiolipin-specific deacylase 1, mitochondrial; found in 2 microbes, among them Saccharomyces cerevisiae, Schizosaccharomyces pombe; source RHEA
CL(10:0/12:0/15:0/25:1(9Z)) => 2-MLCL(10:0/0:0/15:0/25:1(9Z)); enzyme: Cardiolipin-specific deacylase 1, mitochondrial; found in 2 microbes, among them Saccharomyces cerevisiae, Schizosaccharomyces pombe; source RHEA
CL(10:0/12:0/15:0/27:0) => 2-MLCL(10:0/0:0/15:0/27:0); enzyme: Cardiolipin-specific deacylase 1, mitochondrial; found in 2 microbes, among them Saccharomyces cerevisiae, Schizosaccharomyces pombe; source RHEA
CL(10:0/12:0/15:0/27:1(11Z)) => 2-MLCL(10:0/0:0/15:0/27:1(11Z)); enzyme: Cardiolipin-specific deacylase 1, mitochondrial; found in 2 microbes, among them Saccharomyces cerevisiae, Schizosaccharomyces pombe; source RHEA
CL(10:0/12:0/15:0/27:1(9Z)) => 2-MLCL(10:0/0:0/15:0/27:1(9Z)); enzyme: Cardiolipin-specific deacylase 1, mitochondrial; found in 2 microbes, among them Saccharomyces cerevisiae, Schizosaccharomyces pombe; source RHEA
CL(10:0/12:0/15:0/29:0) => 2-MLCL(10:0/0:0/15:0/29:0); enzyme: Cardiolipin-specific deacylase 1, mitochondrial; found in 2 microbes, among them Saccharomyces cerevisiae, Schizosaccharomyces pombe; source RHEA
CL(10:0/12:0/15:1(11Z)/23:1(11Z)) => 2-MLCL(15:1(11Z)/23:1(11Z)/10:0/0:0); enzyme: Cardiolipin-specific deacylase 1, mitochondrial; found in 2 microbes, among them Saccharomyces cerevisiae, Schizosaccharomyces pombe; source RHEA
CL(10:0/12:0/15:1(11Z)/23:1(9Z)) => 2-MLCL(15:1(11Z)/23:1(9Z)/10:0/0:0); enzyme: Cardiolipin-specific deacylase 1, mitochondrial; found in 2 microbes, among them Saccharomyces cerevisiae, Schizosaccharomyces pombe; source RHEA
CL(10:0/12:0/15:1(11Z)/25:0) => 2-MLCL(10:0/0:0/15:1(11Z)/25:0); enzyme: Cardiolipin-specific deacylase 1, mitochondrial; found in 2 microbes, among them Saccharomyces cerevisiae, Schizosaccharomyces pombe; source RHEA
CL(10:0/12:0/15:1(11Z)/25:1(11Z)) => 2-MLCL(10:0/0:0/15:1(11Z)/25:1(11Z)); enzyme: Cardiolipin-specific deacylase 1, mitochondrial; found in 2 microbes, among them Saccharomyces cerevisiae, Schizosaccharomyces pombe; source RHEA
CL(10:0/12:0/15:1(11Z)/25:1(9Z)) => 2-MLCL(10:0/0:0/15:1(11Z)/25:1(9Z)); enzyme: Cardiolipin-specific deacylase 1, mitochondrial; found in 2 microbes, among them Saccharomyces cerevisiae, Schizosaccharomyces pombe; source RHEA
CL(10:0/12:0/15:1(11Z)/27:0) => 2-MLCL(10:0/0:0/15:1(11Z)/27:0); enzyme: Cardiolipin-specific deacylase 1, mitochondrial; found in 2 microbes, among them Saccharomyces cerevisiae, Schizosaccharomyces pombe; source RHEA
CL(10:0/12:0/15:1(11Z)/27:1(11Z)) => 2-MLCL(10:0/0:0/15:1(11Z)/27:1(11Z)); enzyme: Cardiolipin-specific deacylase 1, mitochondrial; found in 2 microbes, among them Saccharomyces cerevisiae, Schizosaccharomyces pombe; source RHEA
CL(10:0/12:0/15:1(11Z)/27:1(9Z)) => 2-MLCL(10:0/0:0/15:1(11Z)/27:1(9Z)); enzyme: Cardiolipin-specific deacylase 1, mitochondrial; found in 2 microbes, among them Saccharomyces cerevisiae, Schizosaccharomyces pombe; source RHEA
CL(10:0/12:0/15:1(11Z)/29:0) => 2-MLCL(10:0/0:0/15:1(11Z)/29:0); enzyme: Cardiolipin-specific deacylase 1, mitochondrial; found in 2 microbes, among them Saccharomyces cerevisiae, Schizosaccharomyces pombe; source RHEA
CL(10:0/12:0/15:1(9Z)/23:1(11Z)) => 2-MLCL(15:1(9Z)/23:1(11Z)/10:0/0:0); enzyme: Cardiolipin-specific deacylase 1, mitochondrial; found in 2 microbes, among them Saccharomyces cerevisiae, Schizosaccharomyces pombe; source RHEA
CL(10:0/12:0/15:1(9Z)/23:1(9Z)) => 2-MLCL(15:1(9Z)/23:1(9Z)/10:0/0:0); enzyme: Cardiolipin-specific deacylase 1, mitochondrial; found in 2 microbes, among them Saccharomyces cerevisiae, Schizosaccharomyces pombe; source RHEA
CL(10:0/12:0/15:1(9Z)/25:0) => 2-MLCL(10:0/0:0/15:1(9Z)/25:0); enzyme: Cardiolipin-specific deacylase 1, mitochondrial; found in 2 microbes, among them Saccharomyces cerevisiae, Schizosaccharomyces pombe; source RHEA
CL(10:0/12:0/15:1(9Z)/25:1(11Z)) => 2-MLCL(10:0/0:0/15:1(9Z)/25:1(11Z)); enzyme: Cardiolipin-specific deacylase 1, mitochondrial; found in 2 microbes, among them Saccharomyces cerevisiae, Schizosaccharomyces pombe; source RHEA
CL(10:0/12:0/15:1(9Z)/25:1(9Z)) => 2-MLCL(10:0/0:0/15:1(9Z)/25:1(9Z)); enzyme: Cardiolipin-specific deacylase 1, mitochondrial; found in 2 microbes, among them Saccharomyces cerevisiae, Schizosaccharomyces pombe; source RHEA
CL(10:0/12:0/15:1(9Z)/27:0) => 2-MLCL(10:0/0:0/15:1(9Z)/27:0); enzyme: Cardiolipin-specific deacylase 1, mitochondrial; found in 2 microbes, among them Saccharomyces cerevisiae, Schizosaccharomyces pombe; source RHEA
CL(10:0/12:0/15:1(9Z)/27:1(11Z)) => 2-MLCL(10:0/0:0/15:1(9Z)/27:1(11Z)); enzyme: Cardiolipin-specific deacylase 1, mitochondrial; found in 2 microbes, among them Saccharomyces cerevisiae, Schizosaccharomyces pombe; source RHEA
CL(10:0/12:0/15:1(9Z)/27:1(9Z)) => 2-MLCL(10:0/0:0/15:1(9Z)/27:1(9Z)); enzyme: Cardiolipin-specific deacylase 1, mitochondrial; found in 2 microbes, among them Saccharomyces cerevisiae, Schizosaccharomyces pombe; source RHEA
CL(10:0/12:0/15:1(9Z)/29:0) => 2-MLCL(10:0/0:0/15:1(9Z)/29:0); enzyme: Cardiolipin-specific deacylase 1, mitochondrial; found in 2 microbes, among them Saccharomyces cerevisiae, Schizosaccharomyces pombe; source RHEA
CL(10:0/12:0/16:0/20:0) => 2-MLCL(10:0/0:0/16:0/20:0); enzyme: Cardiolipin-specific deacylase 1, mitochondrial; found in 2 microbes, among them Saccharomyces cerevisiae, Schizosaccharomyces pombe; source RHEA
CL(10:0/12:0/16:0/22:0) => 2-MLCL(10:0/0:0/16:0/22:0); enzyme: Cardiolipin-specific deacylase 1, mitochondrial; found in 2 microbes, among them Saccharomyces cerevisiae, Schizosaccharomyces pombe; source RHEA
CL(10:0/12:0/16:0/22:1(11Z)) => 2-MLCL(10:0/0:0/16:0/22:1(11Z)); enzyme: Cardiolipin-specific deacylase 1, mitochondrial; found in 2 microbes, among them Saccharomyces cerevisiae, Schizosaccharomyces pombe; source RHEA
CL(10:0/12:0/16:0/22:1(9Z)) => 2-MLCL(10:0/0:0/16:0/22:1(9Z)); enzyme: Cardiolipin-specific deacylase 1, mitochondrial; found in 2 microbes, among them Saccharomyces cerevisiae, Schizosaccharomyces pombe; source RHEA
CL(10:0/12:0/16:0/24:0) => 2-MLCL(10:0/0:0/16:0/24:0); enzyme: Cardiolipin-specific deacylase 1, mitochondrial; found in 2 microbes, among them Saccharomyces cerevisiae, Schizosaccharomyces pombe; source RHEA
CL(10:0/12:0/16:0/24:1(11Z)) => 2-MLCL(10:0/0:0/16:0/24:1(11Z)); enzyme: Cardiolipin-specific deacylase 1, mitochondrial; found in 2 microbes, among them Saccharomyces cerevisiae, Schizosaccharomyces pombe; source RHEA
CL(10:0/12:0/16:0/24:1(9Z)) => 2-MLCL(10:0/0:0/16:0/24:1(9Z)); enzyme: Cardiolipin-specific deacylase 1, mitochondrial; found in 2 microbes, among them Saccharomyces cerevisiae, Schizosaccharomyces pombe; source RHEA
CL(10:0/12:0/16:0/26:0) => 2-MLCL(10:0/0:0/16:0/26:0); enzyme: Cardiolipin-specific deacylase 1, mitochondrial; found in 2 microbes, among them Saccharomyces cerevisiae, Schizosaccharomyces pombe; source RHEA
CL(10:0/12:0/16:0/26:1(11Z)) => 2-MLCL(10:0/0:0/16:0/26:1(11Z)); enzyme: Cardiolipin-specific deacylase 1, mitochondrial; found in 2 microbes, among them Saccharomyces cerevisiae, Schizosaccharomyces pombe; source RHEA
CL(10:0/12:0/16:0/28:0) => 2-MLCL(10:0/0:0/16:0/28:0); enzyme: Cardiolipin-specific deacylase 1, mitochondrial; found in 2 microbes, among them Saccharomyces cerevisiae, Schizosaccharomyces pombe; source RHEA
CL(10:0/12:0/16:0/28:1(11Z)) => 2-MLCL(10:0/0:0/16:0/28:1(11Z)); enzyme: Cardiolipin-specific deacylase 1, mitochondrial; found in 2 microbes, among them Saccharomyces cerevisiae, Schizosaccharomyces pombe; source RHEA
CL(10:0/12:0/16:0/30:0) => 2-MLCL(10:0/0:0/16:0/30:0); enzyme: Cardiolipin-specific deacylase 1, mitochondrial; found in 2 microbes, among them Saccharomyces cerevisiae, Schizosaccharomyces pombe; source RHEA
CL(10:0/12:0/16:1(11Z)/22:0) => 2-MLCL(10:0/0:0/16:1(11Z)/22:0); enzyme: Cardiolipin-specific deacylase 1, mitochondrial; found in 2 microbes, among them Saccharomyces cerevisiae, Schizosaccharomyces pombe; source RHEA
CL(10:0/12:0/16:1(11Z)/22:1(11Z)) => 2-MLCL(10:0/0:0/16:1(11Z)/22:1(11Z)); enzyme: Cardiolipin-specific deacylase 1, mitochondrial; found in 2 microbes, among them Saccharomyces cerevisiae, Schizosaccharomyces pombe; source RHEA
CL(10:0/12:0/16:1(11Z)/22:1(9Z)) => 2-MLCL(10:0/0:0/16:1(11Z)/22:1(9Z)); enzyme: Cardiolipin-specific deacylase 1, mitochondrial; found in 2 microbes, among them Saccharomyces cerevisiae, Schizosaccharomyces pombe; source RHEA
CL(10:0/12:0/16:1(11Z)/24:0) => 2-MLCL(10:0/0:0/16:1(11Z)/24:0); enzyme: Cardiolipin-specific deacylase 1, mitochondrial; found in 2 microbes, among them Saccharomyces cerevisiae, Schizosaccharomyces pombe; source RHEA
CL(10:0/12:0/16:1(11Z)/24:1(11Z)) => 2-MLCL(10:0/0:0/16:1(11Z)/24:1(11Z)); enzyme: Cardiolipin-specific deacylase 1, mitochondrial; found in 2 microbes, among them Saccharomyces cerevisiae, Schizosaccharomyces pombe; source RHEA
CL(10:0/12:0/16:1(11Z)/24:1(9Z)) => 2-MLCL(10:0/0:0/16:1(11Z)/24:1(9Z)); enzyme: Cardiolipin-specific deacylase 1, mitochondrial; found in 2 microbes, among them Saccharomyces cerevisiae, Schizosaccharomyces pombe; source RHEA
CL(10:0/12:0/16:1(11Z)/26:0) => 2-MLCL(10:0/0:0/16:1(11Z)/26:0); enzyme: Cardiolipin-specific deacylase 1, mitochondrial; found in 2 microbes, among them Saccharomyces cerevisiae, Schizosaccharomyces pombe; source RHEA
CL(10:0/12:0/16:1(11Z)/26:1(11Z)) => 2-MLCL(10:0/0:0/16:1(11Z)/26:1(11Z)); enzyme: Cardiolipin-specific deacylase 1, mitochondrial; found in 2 microbes, among them Saccharomyces cerevisiae, Schizosaccharomyces pombe; source RHEA
CL(10:0/12:0/16:1(11Z)/28:0) => 2-MLCL(10:0/0:0/16:1(11Z)/28:0); enzyme: Cardiolipin-specific deacylase 1, mitochondrial; found in 2 microbes, among them Saccharomyces cerevisiae, Schizosaccharomyces pombe; source RHEA
CL(10:0/12:0/16:1(11Z)/28:1(11Z)) => 2-MLCL(10:0/0:0/16:1(11Z)/28:1(11Z)); enzyme: Cardiolipin-specific deacylase 1, mitochondrial; found in 2 microbes, among them Saccharomyces cerevisiae, Schizosaccharomyces pombe; source RHEA
CL(10:0/12:0/16:1(11Z)/30:0) => 2-MLCL(10:0/0:0/16:1(11Z)/30:0); enzyme: Cardiolipin-specific deacylase 1, mitochondrial; found in 2 microbes, among them Saccharomyces cerevisiae, Schizosaccharomyces pombe; source RHEA
CL(10:0/12:0/16:1(9Z)/22:0) => 2-MLCL(10:0/0:0/16:1(9Z)/22:0); enzyme: Cardiolipin-specific deacylase 1, mitochondrial; found in 2 microbes, among them Saccharomyces cerevisiae, Schizosaccharomyces pombe; source RHEA
CL(10:0/12:0/16:1(9Z)/22:1(11Z)) => 2-MLCL(10:0/0:0/16:1(9Z)/22:1(11Z)); enzyme: Cardiolipin-specific deacylase 1, mitochondrial; found in 2 microbes, among them Saccharomyces cerevisiae, Schizosaccharomyces pombe; source RHEA
CL(10:0/12:0/16:1(9Z)/22:1(9Z)) => 2-MLCL(10:0/0:0/16:1(9Z)/22:1(9Z)); enzyme: Cardiolipin-specific deacylase 1, mitochondrial; found in 2 microbes, among them Saccharomyces cerevisiae, Schizosaccharomyces pombe; source RHEA
CL(10:0/12:0/16:1(9Z)/24:0) => 2-MLCL(10:0/0:0/16:1(9Z)/24:0); enzyme: Cardiolipin-specific deacylase 1, mitochondrial; found in 2 microbes, among them Saccharomyces cerevisiae, Schizosaccharomyces pombe; source RHEA
CL(10:0/12:0/16:1(9Z)/24:1(11Z)) => 2-MLCL(10:0/0:0/16:1(9Z)/24:1(11Z)); enzyme: Cardiolipin-specific deacylase 1, mitochondrial; found in 2 microbes, among them Saccharomyces cerevisiae, Schizosaccharomyces pombe; source RHEA
CL(10:0/12:0/16:1(9Z)/24:1(9Z)) => 2-MLCL(10:0/0:0/16:1(9Z)/24:1(9Z)); enzyme: Cardiolipin-specific deacylase 1, mitochondrial; found in 2 microbes, among them Saccharomyces cerevisiae, Schizosaccharomyces pombe; source RHEA
CL(10:0/12:0/16:1(9Z)/26:0) => 2-MLCL(10:0/0:0/16:1(9Z)/26:0); enzyme: Cardiolipin-specific deacylase 1, mitochondrial; found in 2 microbes, among them Saccharomyces cerevisiae, Schizosaccharomyces pombe; source RHEA
CL(10:0/12:0/16:1(9Z)/26:1(11Z)) => 2-MLCL(10:0/0:0/16:1(9Z)/26:1(11Z)); enzyme: Cardiolipin-specific deacylase 1, mitochondrial; found in 2 microbes, among them Saccharomyces cerevisiae, Schizosaccharomyces pombe; source RHEA
CL(10:0/12:0/16:1(9Z)/28:0) => 2-MLCL(10:0/0:0/16:1(9Z)/28:0); enzyme: Cardiolipin-specific deacylase 1, mitochondrial; found in 2 microbes, among them Saccharomyces cerevisiae, Schizosaccharomyces pombe; source RHEA
CL(10:0/12:0/16:1(9Z)/28:1(11Z)) => 2-MLCL(10:0/0:0/16:1(9Z)/28:1(11Z)); enzyme: Cardiolipin-specific deacylase 1, mitochondrial; found in 2 microbes, among them Saccharomyces cerevisiae, Schizosaccharomyces pombe; source RHEA
CL(10:0/12:0/16:1(9Z)/30:0) => 2-MLCL(10:0/0:0/16:1(9Z)/30:0); enzyme: Cardiolipin-specific deacylase 1, mitochondrial; found in 2 microbes, among them Saccharomyces cerevisiae, Schizosaccharomyces pombe; source RHEA
CL(10:0/12:0/18:0/18:0) => 2-MLCL(10:0/0:0/18:0/18:0); enzyme: Cardiolipin-specific deacylase 1, mitochondrial; found in 2 microbes, among them Saccharomyces cerevisiae, Schizosaccharomyces pombe; source RHEA
CL(10:0/12:0/18:0/20:0) => 2-MLCL(10:0/0:0/18:0/20:0); enzyme: Cardiolipin-specific deacylase 1, mitochondrial; found in 2 microbes, among them Saccharomyces cerevisiae, Schizosaccharomyces pombe; source RHEA
CL(10:0/12:0/18:0/20:1(11Z)) => 2-MLCL(10:0/0:0/18:0/20:1(11Z)); enzyme: Cardiolipin-specific deacylase 1, mitochondrial; found in 2 microbes, among them Saccharomyces cerevisiae, Schizosaccharomyces pombe; source RHEA
CL(10:0/12:0/18:0/20:1(13Z)) => 2-MLCL(10:0/0:0/18:0/20:1(13Z)); enzyme: Cardiolipin-specific deacylase 1, mitochondrial; found in 2 microbes, among them Saccharomyces cerevisiae, Schizosaccharomyces pombe; source RHEA
CL(10:0/12:0/18:0/22:0) => 2-MLCL(10:0/0:0/18:0/22:0); enzyme: Cardiolipin-specific deacylase 1, mitochondrial; found in 2 microbes, among them Saccharomyces cerevisiae, Schizosaccharomyces pombe; source RHEA
CL(10:0/12:0/18:0/22:1(11Z)) => 2-MLCL(10:0/0:0/18:0/22:1(11Z)); enzyme: Cardiolipin-specific deacylase 1, mitochondrial; found in 2 microbes, among them Saccharomyces cerevisiae, Schizosaccharomyces pombe; source RHEA
CL(10:0/12:0/18:0/22:1(9Z)) => 2-MLCL(10:0/0:0/18:0/22:1(9Z)); enzyme: Cardiolipin-specific deacylase 1, mitochondrial; found in 2 microbes, among them Saccharomyces cerevisiae, Schizosaccharomyces pombe; source RHEA
CL(10:0/12:0/18:0/24:0) => 2-MLCL(10:0/0:0/18:0/24:0); enzyme: Cardiolipin-specific deacylase 1, mitochondrial; found in 2 microbes, among them Saccharomyces cerevisiae, Schizosaccharomyces pombe; source RHEA
CL(10:0/12:0/18:0/24:1(11Z)) => 2-MLCL(10:0/0:0/18:0/24:1(11Z)); enzyme: Cardiolipin-specific deacylase 1, mitochondrial; found in 2 microbes, among them Saccharomyces cerevisiae, Schizosaccharomyces pombe; source RHEA
CL(10:0/12:0/18:0/24:1(9Z)) => 2-MLCL(10:0/0:0/18:0/24:1(9Z)); enzyme: Cardiolipin-specific deacylase 1, mitochondrial; found in 2 microbes, among them Saccharomyces cerevisiae, Schizosaccharomyces pombe; source RHEA
CL(10:0/12:0/18:0/26:0) => 2-MLCL(10:0/0:0/18:0/26:0); enzyme: Cardiolipin-specific deacylase 1, mitochondrial; found in 2 microbes, among them Saccharomyces cerevisiae, Schizosaccharomyces pombe; source RHEA
CL(10:0/12:0/18:0/26:1(11Z)) => 2-MLCL(10:0/0:0/18:0/26:1(11Z)); enzyme: Cardiolipin-specific deacylase 1, mitochondrial; found in 2 microbes, among them Saccharomyces cerevisiae, Schizosaccharomyces pombe; source RHEA
CL(10:0/12:0/18:0/28:0) => 2-MLCL(10:0/0:0/18:0/28:0); enzyme: Cardiolipin-specific deacylase 1, mitochondrial; found in 2 microbes, among them Saccharomyces cerevisiae, Schizosaccharomyces pombe; source RHEA
CL(10:0/12:0/18:0/28:1(11Z)) => 2-MLCL(10:0/0:0/18:0/28:1(11Z)); enzyme: Cardiolipin-specific deacylase 1, mitochondrial; found in 2 microbes, among them Saccharomyces cerevisiae, Schizosaccharomyces pombe; source RHEA
CL(10:0/12:0/18:0/30:0) => 2-MLCL(10:0/0:0/18:0/30:0); enzyme: Cardiolipin-specific deacylase 1, mitochondrial; found in 2 microbes, among them Saccharomyces cerevisiae, Schizosaccharomyces pombe; source RHEA